MNXR206183: reaction in the MetaNetX namespace

Reaction: 2 NADH (MNXM10) + Olsalazine (MNXM1368476) = 2 5-amino-2-hydroxybenzoate (MNXM19283) + 2 NAD(+) (MNXM8)
Mass and charge balanced.
Compounds:
- NADH (MNXM10; chebi:57945), C21H27N7O14P2, charge -2, SMILES NC(=O)C1=CN([C@@H]2O[C@H](COP(=O)([O-])OP(=O)([O-])OC[C@H]3O[C@@H](N4C=NC5=C4N=CN=C5N)[C@H](O)[C@@H]3O)[C@@H](O)[C@H]2O)C=CC1
- Olsalazine (MNXM1368476; keggC:C07323), C14H10N2O6, charge 0, SMILES O=C(O)C1=C(O)C=CC(/N=N/C2=CC(C(=O)O)=C(O)C=C2)=C1
- 5-amino-2-hydroxybenzoate (MNXM19283; chebi:20551), C7H6NO3, charge -1, SMILES NC1=CC=C(O)C(C(=O)[O-])=C1
- NAD(+) (MNXM8; chebi:57540), C21H26N7O14P2, charge -1, SMILES NC(=O)C1=CC=C[N+]([C@@H]2O[C@H](COP(=O)([O-])OP(=O)([O-])OC[C@H]3O[C@@H](N4C=NC5=C4N=CN=C5N)[C@H](O)[C@@H]3O)[C@@H](O)[C@H]2O)=C1

The same reaction in each source database:
- VMH OLSA_AR_NAD: 2 h + 2 Nicotinamide adenine dinucleotide - reduced + Olsalazine => 2 Nicotinamide adenine dinucleotide + 2 5-Aminosalicylic Acid (Mesalamine)
